Curated chemical-gene interactions, Comparative Toxicogenomics Database
Organism: Caenorhabditis elegans

The compound results in increased activity of promoter:
- cyp-29A2, cyp-34A9, cyp-35A2, gpx-5, gst-1, gst-4, hsf-1, hsp-16.1, hsp-16.2, hsp-3, hsp-6, hsp-60, hsp-70, mtl-1, mtl-2, sod-4 (PMID 22037694)

The compound results in increased expression of mRNA:
- cyp-35A2, gst-4, mtl-2, SOD1 (PMID 17089718)
- cdr-2, sod-3 (PMID 21784035)
- bcmo-1 (PMID 19556237)
- cdr-1 (PMID 12189149)
- mtl-1 (PMID 28632756)

The compound results in increased expression of:
- cdr-1, mtl-1, mtl-2 (PMID 22552775)

The compound binds to protein:
- mtl-2 (PMID 19860833)

The compound affects the localization of protein:
- pmk-1 (PMID 28632756)

Interactions in context:
- [ABCB6 protein binds to HMT-1 protein] which affects the susceptibility to the compound (PMID 30104978)
- ABCC1 protein results in decreased susceptibility to the compound (PMID 8947035)
- ABL-1 results in decreased susceptibility to the compound (PMID 17728284)
- AGE-1 results in increased susceptibility to the compound (PMID 21784035)
- the compound promotes the reaction [ATF-7 gene mutant form results in increased expression of MTL-1 mRNA] (PMID 28632756)
- CDR-1 results in decreased susceptibility to the compound (PMID 12189149)
- CDR-2 results in decreased susceptibility to the compound (PMID 21784035)
- CEP-1 results in decreased susceptibility to the compound (PMID 17728284, 21784035)
- CYP-35A2 results in increased susceptibility to the compound (PMID 21784035)
- DAF-12 results in increased susceptibility to the compound (PMID 21784035)
- DAF-16 results in decreased susceptibility to the compound (PMID 21784035)
- FZO-1 gene mutant form results in decreased susceptibility to the compound (PMID 28602540)
- HMT-1 protein results in decreased susceptibility to the compound (PMID 20221439)
- HSP-90 results in increased susceptibility to the compound (PMID 21784035)
- HUS-1 results in decreased susceptibility to the compound (PMID 17728284)
- JNK-1 results in increased susceptibility to the compound (PMID 17728284)
- MEK-1 results in decreased susceptibility to the compound (PMID 11013217)
- MEK-1 results in increased susceptibility to the compound (PMID 17728284)
- [the compound affects the localization of PMK-1 protein] which results in increased expression of MTL-1 mRNA (PMID 28632756)
- MTL-1 protein affects the susceptibility to the compound (PMID 17141712)
- MTL-2 protein affects the susceptibility to the compound (PMID 17141712)
- MTL-2 results in increased susceptibility to the compound (PMID 21784035)
- PGP-1 protein results in decreased susceptibility to the compound (PMID 8947035)
- PMK-1 results in increased susceptibility to the compound (PMID 17728284)
- PMK-3 results in decreased susceptibility to the compound (PMID 17728284)
- SEK-1 results in increased susceptibility to the compound (PMID 17728284)
- SKN-1 results in increased susceptibility to the compound (PMID 21784035)
- [the compound Chloride results in increased abundance of the compound] which results in decreased activity of SOD1 protein (PMID 33774064)
- SOD-3 results in increased susceptibility to the compound (PMID 21784035)

Effects on cell and tissue processes:
- the compound results in increased detection of oxidative stress (PMID 36918407)
- the compound results in decreased growth, in Body Regions (PMID 36918407)
- the compound results in increased lipid oxidation, in Body Regions (PMID 36918407)
- [the compound results in increased lipid oxidation] which results in increased abundance of Malondialdehyde, in Body Regions (PMID 36918407)
- the compound results in decreased locomotion involved in locomotory behavior, in Head (PMID 36918407)
- the compound results in decreased locomotion involved in locomotory behavior, in Body Regions (PMID 36918407)
- the compound results in increased positive regulation of protein import into nucleus, in Intestines (PMID 28632756)
- [the compound results in increased positive regulation of protein import into nucleus] which affects the localization of PMK-1 protein, in Intestines (PMID 28632756)
- the compound affects reactive oxygen species metabolic process, in Body Regions (PMID 36918407)
- [the compound affects reactive oxygen species metabolic process] which results in increased abundance of Reactive Oxygen Species, in Body Regions (PMID 36918407)
- the compound results in decreased superoxide dismutase activity, in Body Regions (PMID 36918407)

Compound: Cadmium (MeSH D002104)
